anandamide lipoxygenation
Source: HumanCyc, through Pathway Commons. Organism: Homo sapiens.
These relations were computed from reaction records, so a cited paper may support only one of the underlying steps.

Binary relations derived from the pathway's reactions:
anandamide is consumed under control of ALOX12, ALOX15, ALOX5 [PMID 27245907].
hydrogen donor is used to produce acceptor [PMID 3107223, 3931955, 6406469, 9378846, 10027795, 11050152 and 4 more].

Genes (3): ALOX12, ALOX15, ALOX5
Small molecules (3): acceptor; anandamide; hydrogen donor